Eukaryotic translation initiation factor 3 subunit A (EIF3A) (Eukaryotic translation initiation factor 3 subunit A, EIF3A, UniProt Q14152)

Organism: Homo sapiens

Function:
Component of the eukaryotic translation initiation factor 3 (eIF-3) complex, which is required for several steps in the initiation of protein synthesis. The eIF-3 complex associates with the 40S ribosome and facilitates the recruitment of eIF-1, eIF-1A, eIF-2:GTP:methionyl-tRNAi and eIF-5 to form the 43S preinitiation complex (43S PIC). The eIF-3 complex stimulates mRNA recruitment to the 43S PIC and scanning of the mRNA for AUG recognition. The eIF-3 complex is also required for disassembly and recycling of post-termination ribosomal complexes and subsequently prevents premature joining of the 40S and 60S ribosomal subunits prior to initiation.

Reactions it takes part in:
Ribosomal protein S6 kinase beta-1 => [40S ribosomal protein S6 (RPS6):Eukaryotic translation initiation factor 3 subunit A (EIF3A):40S Ribosomal Subunit] + Eukaryotic translation initiation factor 4B (EIF4B)
[40S ribosomal protein S6 (RPS6):Eukaryotic translation initiation factor 3 subunit A (EIF3A):40S Ribosomal Subunit] + Secondary Structure Unwinding => [Eukaryotic translation initiation factor 4E:EIF4G complex:EIF4A1+EIF4A2:Eukaryotic translation initiation factor 4B (EIF4B):Eukaryotic translation initiation factor 3 subunit A (EIF3A):40S Ribosomal Subunit]
[Eukaryotic translation initiation factor 4E:EIF4G complex:EIF4A1+EIF4A2:Eukaryotic translation initiation factor 4B (EIF4B):Eukaryotic translation initiation factor 3 subunit A (EIF3A):40S Ribosomal Subunit] + 60S Ribosomal Subunit + Elongation factors => Release of Initiation Factors + [40S Ribosomal Subunit:60S Ribosomal Subunit]